Pathway figure: APOBEC1-mediated RNA editing in metabolic disorders
Paper: The Role of RNA Editing in Cancer Development and Metabolic Disorders. Che-Pei Kung, et al. Front Endocrinol (Lausanne). 2018;9:762. PMC6305585, F7
Possible Homo sapiens genes, matched automatically to the figure's text: APOE, UNK, APOBEC1
Possible Mus musculus genes, matched automatically to the figure's text: Apoe, Unk, Apobec1

Caption: APOBEC1-mediated RNA editing in metabolic disorders. The color of the first arrow in each pathway indicates the mechanism (refer to Figure ) by which APOBEC1 regulates its direct targets, depicted in pink shapes. Additional activators of specific pathway steps are depicted in red rounded rectangles. Gray arrows point to ApoB-associated secondary functions. ER, endoplasmic reticulum; LDL, low-density lipoprotein; VLDL, very-low-density lipoprotein. The figure was created with BioRender.
